Reaction catalysed:
- L-rhamnonate = 2-dehydro-3-deoxy-L-rhamnonate + H2O
Rhea reactions: L-rhamnonate = 2-dehydro-3-deoxy-L-rhamnonate + H2O (RHEA:23080)
Cofactors recorded on its proteins: Mg(2+) (48)
Pathways recorded on its proteins:
- Carbohydrate degradation; L-rhamnose degradation (1)

Swiss-Prot proteins (48 in 48 organisms):
- Azorhizobium caulinodans (strain ATCC 43989 / DSM 5975 / JCM 20966 / LMG 6465 / NBRC 14845 / NCIMB 13405 / ORS 571): rhmD (A8I5F1)
- Burkholderia ambifaria (strain ATCC BAA-244 / DSM 16087 / CCUG 44356 / LMG 19182 / AMMD) (Burkholderia cepacia (strain AMMD)): rhmD (Q0BA70)
- Burkholderia ambifaria (strain MC40-6): rhmD (B1YMY4)
- Burkholderia cenocepacia (strain HI2424): rhmD (A0KDV2)
- Burkholderia orbicola (strain AU 1054): rhmD (Q1BGJ0)
- Burkholderia orbicola (strain MC0-3): rhmD (B1KAV6)
- Caldivirga maquilingensis (strain ATCC 700844 / DSM 13496 / JCM 10307 / IC-167): rhmD (A8MA91)
- Delftia acidovorans (strain DSM 14801 / SPH-1): rhmD (A9BQY2)
- Escherichia coli (strain ATCC 8739 / DSM 1576 / NBRC 3972 / NCIMB 8545 / WDCM 00012 / Crooks): rhmD (B1IXU0)
- Escherichia coli (strain K12 / DH10B): rhmD (B1X8W0)
- Escherichia coli (strain K12 / MC4100 / BW2952): rhmD (C4ZU89)
- Escherichia coli (strain K12): rhmD (P77215)
- Escherichia coli (strain SMS-3-5 / SECEC): rhmD (B1LLK1)
- Escherichia coli (strain UTI89 / UPEC): rhmD (Q1R9G8)
- Escherichia coli O127:H6 (strain E2348/69 / EPEC): rhmD (B7UFQ9)
- Escherichia coli O157:H7: rhmD (Q8XE07)
- Escherichia coli O1:K1 / APEC: rhmD (A1AD99)
- Escherichia coli O45:K1 (strain S88 / ExPEC): rhmD (B7MG14)
- Escherichia coli O6:H1 (strain CFT073 / ATCC 700928 / UPEC): rhmD (Q8FFM8)
- Escherichia coli O6:K15:H31 (strain 536 / UPEC): rhmD (Q0TFJ5)
- Escherichia coli O81 (strain ED1a): rhmD (B7MXS8)
- Escherichia coli O9:H4 (strain HS): rhmD (A8A2B3)
- Klebsiella pneumoniae subsp. pneumoniae (strain ATCC 700721 / MGH 78578): rhmD (A6TBU8)
- Klebsiella variicola (strain 342) (Klebsiella pneumoniae): rhmD (B5XNY1)
- Paraburkholderia phymatum (strain DSM 17167 / CIP 108236 / LMG 21445 / STM815) (Burkholderia phymatum): rhmD (B2JLI8)
- Paraburkholderia phytofirmans (strain DSM 17436 / LMG 22146 / PsJN) (Burkholderia phytofirmans): rhmD (B2TFM7)
- Paraburkholderia xenovorans (strain LB400): rhmD (Q13LW5)
- Polaromonas sp. (strain JS666 / ATCC BAA-500): rhmD (Q12DF1)
- Saccharopolyspora erythraea (strain ATCC 11635 / DSM 40517 / JCM 4748 / NBRC 13426 / NCIMB 8594 / NRRL 2338): rhmD (A4FLW9)
- Salmonella agona (strain SL483): rhmD (B5EZH0)
- Salmonella choleraesuis (strain SC-B67): rhmD (Q57M62)
- Salmonella dublin (strain CT_02021853): rhmD (B5FNT1)
- Salmonella enteritidis PT4 (strain P125109): rhmD (B5R264)
- Salmonella gallinarum (strain 287/91 / NCTC 13346): rhmD (B5RCB6)
- Salmonella heidelberg (strain SL476): rhmD (B4TBF8)
- Salmonella newport (strain SL254): rhmD (B4SYW3)
- Salmonella paratyphi A (strain AKU_12601): rhmD (B5BCQ4)
- Salmonella paratyphi A (strain ATCC 9150 / SARB42): rhmD (Q5PIM9)
- Salmonella paratyphi B (strain ATCC BAA-1250 / SPB7): rhmD (A9N5C2)
- Salmonella paratyphi C (strain RKS4594): rhmD (C0Q077)
- Salmonella schwarzengrund (strain CVM19633): rhmD (B4TPH4)
- Salmonella typhi: rhmD (Q8Z548)
- Salmonella typhimurium (strain LT2 / SGSC1412 / ATCC 700720): rhmD (Q8ZNF9)
- Shigella boydii serotype 4 (strain Sb227): rhmD (Q31Z80)
- Shigella sonnei (strain Ss046): rhmD (Q3YZV9)
- Sphingomonas sp. (strain SKA58): rhmD (Q1NEI8)
- Tolumonas auensis (strain DSM 9187 / NBRC 110442 / TA 4): rhmD (C4LDK0)
- Verminephrobacter eiseniae (strain EF01-2): rhmD (A1WFL2)

This is EC 4.2.1.90, L-rhamnonate dehydratase.
Class: Lyases (EC 4.-.-.-) > Carbon-oxygen lyases (EC 4.2.-.-) > Hydro-lyases (EC 4.2.1.-)
